Curated chemical-gene interactions, Comparative Toxicogenomics Database
Organism: Coturnix japonica

The compound affects the expression of mRNA:
- AMHR2, AR, CCNB2, CCNB3, CCNE2, CENPH, ESR1, ESR2, MCM2, MCM3, MCM4, NUF2, POLA1, SMC2 (PMID 38526210)

The compound results in decreased expression of mRNA:
- AMH, CYP11A1 (PMID 38526210)

The compound results in increased expression of mRNA:
- APOV1 (PMID 16704069)
- ZP1 (PMID 17188579)

Interactions in context:
- the compound inhibits the reaction [Estradiol binds to ESR1 protein] (PMID 19022364)

Effects on cell and tissue processes:
- [the compound affects regulation of gene expression] which affects oviduct development, in Embryo, Nonmammalian (PMID 38526210)
- [the compound affects regulation of gene expression] which affects sex differentiation, in Embryo, Nonmammalian (PMID 38526210)

Compound: Ethinyl Estradiol (MeSH D004997)
